Curated chemical-gene interactions, Comparative Toxicogenomics Database
Organism: Homo sapiens

Interactions in context:
- the compound inhibits the reaction [Tetradecanoylphorbol Acetate results in increased expression of IL33 mRNA] (PMID 35717073)
- the compound inhibits the reaction [Tetradecanoylphorbol Acetate results in increased expression of TSLP mRNA] (PMID 35717073)

Compound: FK3453 (MeSH C561949)
